A compound

## Properties
* Formula: C6H13O9P
* Exact mass: 260.0297
* Mol weight: 260.1358

Name of this compound: (3S,4R)-Ketose 1-phosphate
KEGG compound C03654

## Cross-references
* PubChem: 6433
* ChEBI: 218
* NIKKAJI: J2.743.801F
